Candidate Homo sapiens genes, from OCR of the figure and alias matching: MGLL, FAAH, PTGS1, PTGS2
Candidate Mus musculus genes, from OCR of the figure and alias matching: Mgll, Faah, Ptgs1, Ptgs2

Caption: Endocannabinoid system giving rise to endocannabinoids (2AG and AEA) and arachidonic acid and subsequently synthesis of prostaglandin glycerol esters, prostanoids, and prostamides.
Paper: Gestation Related Gene Expression of the Endocannabinoid Pathway in Rat Placenta. Kanchan Vaswani, et al. Mediators Inflamm. 2015;2015:850471. PMC4503552, F1
Pathway figure: Endocannabinoid system giving rise to endocannabinoids (2AG and AEA) and arachidonic acid and subsequently synthesis of prostaglandin glycerol esters, prostanoids, and prostamides
